# Mannose-1-phosphate guanyltransferase complex
Organism: Homo sapiens
Complex Portal accession: CPX-2234
Also called: GDP-mannose pyrophosphorylase complex
Assembly: Heterododecamer

Catalyzes the reaction of GTP and mannose-1-phosphate to form GDP-mannose and diphosphate. GDP-mannose is required for protein glycosylation and glycophospholipid anchor synthesis and is also the precursor of GDP-fucose, another sugar nucleotide critical for glycosylation. GMPPA acts to maintain mannose homeostasis by sensing the concentration of GDP-mannose and allosterically regulating the enzymatic activity of GMPPB.

Properties: Two sets of four subunits of GMPPB, organized as a dimer of dimer, sit on the two distal ends of the complex. Four copies of GMPPA occupy the central position as two back-to-back staked dimers giving, the structure a four-layer architecture. The complex is assembled through multiple homo- or heterodimeric interfaces that are largely mediated by their beta-helix C-terminal domains. When levels of cellular GDP-mannose are low, GMPPA binds to GTP. At high concentrations of GDP-mannose, binding of GDP-mannose to GMPPA induces a conformational change in a long loop insertion in its beta-helix domian. This promotes interaction of the loop with the n-terminal domain of GMPPB, leading to inhibition of GMPPB activity.

Gene Ontology: GDP-mannose biosynthetic process (GO:0009298); GDP-mannose pyrophosphorylase complex (GO:0120508); mannose-1-phosphate guanylyltransferase (GTP) activity (GO:0004475)

Components:
1. GMPPA (Mannose-1-phosphate guanylyltransferase regulatory subunit alpha, UniProt Q96IJ6), 4 copies
2. GMPPB (Mannose-1-phosphate guanylyltransferase catalytic subunit beta, UniProt Q9Y5P6), 8 copies

Disease: An autosomal recessive disorder characterized by congenital muscular dystrophy associated with brain anomalies, eye malformations, and profound intellectual disability. The disorder includes a severe form designated as Walker-Warburg syndrome and a less severe phenotype known as muscle-eye-brain disease. MDDGA14 features include increased muscle tone, microcephaly, cleft palate, feeding difficulties, severe muscle weakness, sensorineural hearing loss, cerebellar hypoplasia, ataxia, and retinal dysfunction [MIM:615350].; A congenital muscular dystrophy characterized by severe muscle weakness apparent in infancy and intellectual disability. Some patients may have additional features, such as microcephaly, cardiac dysfunction, seizures, or cerebellar hypoplasia [MIM:615351; An autosomal recessive form of muscular dystrophy characterized by mild proximal muscle weakness with onset in early childhood. Some patients may have additional features, such as mild intellectual disability or seizures. [MIM:615352].; An autosomal recessive disorder characterized by onset of alacrima, achalasia, and intellectual disability at birth or in early infancy. More variable features include hypotonia, gait abnormalities, anisocoria, and visual or hearing deficits. The disorder shows similarity to the triple A syndrome, but patients with AAMR do not have adrenal insufficiency.[MIM:615510].
EC: 2.7.7.13
Rhea reactions: RHEA:15229
PDB structures: 7D72, 7D74, 7D73
EMDB maps: EMD-30599, EMD-30600, EMD-30601
hu.MAP: huMAP3_01176.1
Evidence: physical interaction evidence used in manual assertion (ECO:0000353); intact:EBI-10603534
References: PMID 33986552